MNXR151599: Beta-fructose 6-phosphate transport, chloroplast

Reaction: Beta-D-Fructose 6-phosphate [side 1] = Beta-D-Fructose 6-phosphate [side 2]
Mass and charge balanced. Transport between compartments.
Compounds:
- Beta-D-Fructose 6-phosphate (MNXM730218; biggM:f6p_B)

The same reaction in each source database:
- BiGG F6PBth (Beta-fructose 6-phosphate transport, chloroplast): Beta-D-Fructose 6-phosphate [cytosol] = Beta-D-Fructose 6-phosphate [chloroplast]
